SMAD4: innate immunity interactions
Curated in InnateDB. Organism: Homo sapiens.

- GATA2 physically associates with SMAD4 (physical association). coimmunoprecipitation, epithelial cell, embryonic kidney cell line, PMID 21988832
- NLK physically associates with SMAD4 (physical association). coimmunoprecipitation, epithelial cell, embryonic kidney cell line, PMID 21988832
- NLK physically associates with SMAD4 (physical association). pull down, epithelial cell, embryonic kidney cell line, PMID 21988832
- SMAD4 physically associates with UBE2I (physical association). coimmunoprecipitation, epithelial cell, embryonic kidney cell line, PMID 21988832